RHEA:56036: N(4)-(alpha-D-Man-(1->2)-alpha-D-Man-(1->3)-[alpha-D-Man-(1->3)-[alpha-D-Man-(1->6)]-alpha-D-Man-(1->2)-alpha-D-Man-(1->6)]-beta-D-Man-(1->4)-beta-D-GlcNAc-(1->4)-beta-D-GlcNAc)-L-asparaginyl-[protein] (N-glucan mannose isomer 7A1,2,3B1) + H2O = N(4)-(alpha-D-Man-(1->2)-alpha-D-Man-(1->3)-[alpha-D-Man-(1->3)-[alpha-D-Man-(1->6)]-alpha-D-Man-(1->6)]-beta-D-Man-(1->4)-beta-D-GlcNAc-(1->4)-beta-D-GlcNAc)-L-asparaginyl-[protein] (N-glucan mannose isomer 6A1,2,3) + beta-D-mannose

Left side:
- N(4)-(alpha-D-Man-(1->2)-alpha-D-Man-(1->3)-[alpha-D-Man-(1->3)-[alpha-D-Man-(1->6)]-alpha-D-Man-(1->2)-alpha-D-Man-(1->6)]-beta-D-Man-(1->4)-beta-D-GlcNAc-(1->4)-beta-D-GlcNAc)-L-asparaginyl-[protein] (N-glucan mannose isomer 7A1,2,3B1): GENERIC:14362; reactive part N(4)-(alpha-D-Man-(1->2)-alpha-D-Man-(1->3)-[alpha-D-Man-(1->3)-[alpha-D-Man-(1->6)]-alpha-D-Man-(1->2)-alpha-D-Man-(1->6)]-beta-D-Man-(1->4)-beta-D-GlcNAc-(1->4)-beta-D-GlcNAc)-L-Asn residue (CHEBI:60637)
- H2O [water]: CHEBI:15377; formula H2O, charge 0; SMILES O
Right side:
- N(4)-(alpha-D-Man-(1->2)-alpha-D-Man-(1->3)-[alpha-D-Man-(1->3)-[alpha-D-Man-(1->6)]-alpha-D-Man-(1->6)]-beta-D-Man-(1->4)-beta-D-GlcNAc-(1->4)-beta-D-GlcNAc)-L-asparaginyl-[protein] (N-glucan mannose isomer 6A1,2,3): GENERIC:14366; reactive part N(4)-(alpha-D-Man-(1->2)-alpha-D-Man-(1->3)-[alpha-D-Man-(1->3)-[alpha-D-Man-(1->6)]-alpha-D-Man-(1->6)]-beta-D-Man-(1->4)-beta-D-GlcNAc-(1->4)-beta-D-GlcNAc)-L-Asn residue (CHEBI:139500)
- beta-D-mannose [β-D-mannose]: CHEBI:28563; formula C6H12O6, charge 0; SMILES OC[C@H]1O[C@@H](O)[C@@H](O)[C@@H](O)[C@@H]1O
Reaction SMILES (left to right): *N[C@@H](CC(=O)N[C@@H]1O[C@H](CO)[C@@H](O[C@@H]2O[C@H](CO)[C@@H](O[C@@H]3O[C@H](CO[C@H]4O[C@H](CO[C@H]5O[C@H](CO)[C@@H](O)[C@H](O)[C@@H]5O[C@H]5O[C@H](CO)[C@@H](O)[C@H](O)[C@@H]5O)[C@@H](O)[C@H](O[C@H]5O[C@H](CO)[C@@H](O)[C@H](O)[C@@H]5O)[C@@H]4O)[C@@H](O)[C@H](O[C@H]4O[C@H](CO)[C@@H](O)[C@H](O)[C@@H]4O[C@H]4O[C@H](CO)[C@@H](O)[C@H](O)[C@@H]4O)[C@@H]3O)[C@H](O)[C@H]2NC(C)=O)[C@H](O)[C@H]1NC(C)=O)C(*)=O.[H]O[H]>>*N[C@@H](CC(=O)N[C@@H]1O[C@H](CO)[C@@H](O[C@@H]2O[C@H](CO)[C@@H](O[C@@H]3O[C@H](CO[C@H]4O[C@H](CO[C@H]5O[C@H](CO)[C@@H](O)[C@H](O)[C@@H]5O)[C@@H](O)[C@H](O[C@H]5O[C@H](CO)[C@@H](O)[C@H](O)[C@@H]5O)[C@@H]4O)[C@@H](O)[C@H](O[C@H]4O[C@H](CO)[C@@H](O)[C@H](O)[C@@H]4O[C@H]4O[C@H](CO)[C@@H](O)[C@H](O)[C@@H]4O)[C@@H]3O)[C@H](O)[C@H]2NC(C)=O)[C@H](O)[C@H]1NC(C)=O)C(*)=O.OC[C@H]1O[C@@H](O)[C@@H](O)[C@@H](O)[C@@H]1O
Status: approved, chemically balanced.
Cross-references: MetaCyc RXN-18929
Comment: RHEA:56036 part-of RHEA:56028

Literature: PMID:9592125, PMID:10915796, PMID:9719679, PMID:19181540, PMID:500665, PMID:7061502, PMID:7588811
